'de novo' cotranslational protein folding (GO:0051083)
GO-CAM causal activity model. Organism: Schizosaccharomyces pombe.

Activities in causal order:
1. protein-macromolecule adaptor activity, enabled by TTT Hsp90 cochaperone complex (made of asa1, tel2, tti1, tti2) [PMID 34686329]
   input: hsp90 [PMID 34686329]; tra1 [PMID 34686329]
   part of: 'de novo' cotranslational protein folding [PMID 34686329]
   is constitutively upstream of step 2 (hsp90 ATP-dependent protein folding chaperone) [PMID 34686329]
2. ATP-dependent protein folding chaperone, enabled by hsp90 [PMID 32499408]
   occurs in: cytosol [GO_REF:0000033, PMID 16823372]
   part of: 'de novo' cotranslational protein folding [PMID 34686329]

Gene products: asa1, hsp90, tel2, tra1, tti1, tti2